Organism: Homo sapiens
Source: HGNC, functional category of intercellular communication
Parent category: cell adhesion

Members (60):
ALCAM, BCAM, BOC, CD2, CD244, CD28, CD47, CD58, CD84, CD96, CHL1, DSCAM, DSCAML1, F11R, FGFRL1, ICAM1, ICAM2, ICAM3, ICAM4, ICAM5, IGSF5, IZUMO1, IZUMO1R, JAM2, JAM3, JAML, L1CAM, LILRB2, LRFN1, LRFN2, LRFN3, LRFN4, LRFN5, LRRC4, LRRC4B, LRRC4C, MADCAM1, MCAM, MPZ, MPZL2, NCAM1, NCAM2, NEO1, NFASC, NRCAM, PECAM1, PTPRM, ROBO1, ROBO2, SDK1
SIGLECL1, SIRPA, SIRPG, SLAMF1, SLAMF6, THY1, UNC5A, UNC5B, UNC5D, VCAM1

Category: ig like